putative phosphotransacetylase
KEGG ortholog K15024
EC: 2.3.1.8

## Reactions catalysed
Acetyl-CoA + Orthophosphate <=> CoA + Acetyl phosphate (R00230)
Propanoyl-CoA + Orthophosphate <=> Propanoyl phosphate + CoA (R00921)

## Pathways
Taurine and hypotaurine metabolism (map00430)
Pyruvate metabolism (map00620)
Propanoate metabolism (map00640)
Carbon fixation pathways in prokaryotes (map00720)
Metabolic pathways (map01100)
Microbial metabolism in diverse environments (map01120)
Carbon metabolism (map01200)

## Modules
Phosphate acetyltransferase-acetate kinase pathway, acetyl-CoA => acetate (M00579)

## Functional classification
Enzymes > 2. Transferases > 2.3  Acyltransferases > 2.3.1  Transferring groups other than aminoacyl groups > 2.3.1.8  phosphate acetyltransferase

## Cross-references
COG: COG4869

## References
Pierce E et al. The complete genome sequence of Moorella thermoacetica (f. Clostridium thermoaceticum). Environ Microbiol 10:2550-73 (2008) doi:10.1111/j.1462-2920.2008.01679.x
